Relations of Homo sapiens CA1 in HumanCyc, through Pathway Commons
The pairs below are inferred automatically from reactions and complexes. Any citations are for those, not for the pair itself.

CA1 catalyses a step that follows the step catalysed by ALDH6A1 [PMID 10947204]; SLC4A10 [PMID 120192, 234739, 1554744, 2169869, 3080418, 4994926 and 21 more]; SLC4A5 [PMID 11788353]; SLC4A8 [PMID 120192, 234739, 1554744, 2169869, 3080418, 4994926 and 22 more].
CA1 catalyses a step that precedes the step catalysed by BST1; CD38 [PMID 8253715]; DNM1; DNM1L; DNM2; DNM3; ENPP1; ENPP3; ENTPD1 [PMID 8529670, 8955160]; ENTPD3; ENTPD8; GAPDH; GCH1 [PMID 120192, 234739, 1554744, 2169869, 2500984, 3080418 and 16 more]; GGCX [PMID 9845520, 12475254]; LCMT2; LSG1; MTG1; NOCT [PMID 31147539]; NTPCR [PMID 17291528]; PAICS [PMID 120192, 234739, 1554744, 2169869, 2183217, 2253271 and 17 more].
CA1 controls consumption of hydrogencarbonate [PMID 120192, 234739, 1554744, 2169869, 3080418, 4994926 and 18 more].
CA1 controls production of carbon dioxide [PMID 120192, 234739, 1554744, 2169869, 3080418, 4994926 and 18 more]; water [PMID 120192, 234739, 1554744, 2169869, 3080418, 4994926 and 18 more].